Organism: Bacillus subtilis 168
Source: SubtiWiki

Repressed targets (3):
- gcvPB (BSU_24550), glycine decarboxylase (subunit 2): termination
- gcvPA (BSU_24560), glycine decarboxylase (subunit 1): termination
- gcvT (BSU_24570), aminomethyltransferase (glycine cleavage system protein T): termination

Regulon: Gly-box regulon
Gly-box riboswitch controlling the expression of the gcvT-gcvPA-gcvPB operon
Function: control of the gcvT-gcvPA-gcvPB operon
Locus: BSU_misc_RNA_38
